UTP:[protein-PII] uridylyltransferase
KEGG reaction R04733

## Equation
UTP + [Protein-PII] <=> Diphosphate + Uridylyl-[protein-PII]

## Compounds
Diphosphate (C00013, H4P2O7)
UTP (C00075, C9H15N2O15P3)
[Protein-PII] (C05250, C10H10N2O3R2)
Uridylyl-[protein-PII] (C05326, C19H21N4O11PR2)

## Substrate-product pairs
[Protein-PII] / Uridylyl-[protein-PII] (RC00151)

## Enzymes
[protein-PII] uridylyltransferase (EC 2.7.7.59)

## Cross-references
RHEA: 13676
